MNXR165223: reaction in the MetaNetX namespace

Reaction: a reduced glutaredoxin + S-glutathionyl-thiarsahydroxy-[arsenate reductase] = S-arsorososulfanethiol-[arsenate reductase] + a [glutaredoxin]-glutathione disulfide + H2O
Mass and charge balanced.
Compounds:
- a reduced glutaredoxin (MNXM738115; metacycM:Red-Glutaredoxins), C10H15N5O4S2*4, charge 0, SMILES [*]NC(=O)C(CS)NC(=O)C([*])NC(=O)C([*])NC(=O)C(CS)N[*]
- S-glutathionyl-thiarsahydroxy-[arsenate reductase] (MNXM744052; metacycM:Thiarsahydroxy-SG-ArsC), C13H20AsN4O9S2*2, charge -1, SMILES [*]N[C@@H](CS[As](=O)(O)SC[C@H](NC(=O)CC[C@H]([NH3+])C(=O)[O-])C(=O)NCC(=O)[O-])C([*])=O
- S-arsorososulfanethiol-[arsenate reductase] (MNXM743790; metacycM:ArsC-S-As-OH), C3H4AsNO2S*2, charge 0, SMILES [*]N[C@@H](CS[As]=O)C([*])=O
- a [glutaredoxin]-glutathione disulfide (MNXM743900; metacycM:Grx-GSH-dithiol), C20H29N8O10S3*4, charge -1, SMILES [*]NC(=O)C(CS)NC(=O)C([*])NC(=O)C([*])NC(=O)C(CSSC[C@H](NC(=O)CC[C@H]([NH3+])C(=O)[O-])C(=O)NCC(=O)[O-])N[*]
- H2O (WATER; mnx:WATER), H2O, charge 0, SMILES [H]O[H]

The same reaction in each source database:
- MetaCyc RXN-21026: S-glutathionyl-thiarsahydroxy-[arsenate reductase] + a reduced glutaredoxin => S-arsorososulfanethiol-[arsenate reductase] + a [glutaredoxin]-glutathione disulfide + H2O
